# Il25
Organism: Mus musculus
Protein name: Interleukin-25

Receptors in cell-cell communication lists:
Il17rb (Interleukin-17 receptor B): listed by Baccin 2020, Cain 2020, CellTalkDB, ConnectomeDB2025, NicheNet v1, OmniPath ligrecextra, Skelly 2018, Yuzwa 2016; inferred from the human pair; stimulation; Interleukin; secreted ligand; curators' verdict: not expressed; PMID 19400908, 11058597, 19838198, 24011563, 35863378
Il17ra (Interleukin-17 receptor A): listed by ConnectomeDB2025, NicheNet v1, OmniPath ligrecextra, Yuzwa 2016; inferred from the human pair; stimulation; PMID 11058597, 19838198
Esr1 (Estrogen receptor): listed by NicheNet v1, Yuzwa 2016; predicted
Esr2 (Estrogen receptor beta): listed by NicheNet v1, Yuzwa 2016; predicted
Il17ra+Il17rb: listed by CellChatDB v2, LIANA mouse consensus; IL17 signalling; secreted signaling; KEGG: mmu04060
Mylk2 (Myosin light chain kinase 2, skeletal/cardiac muscle): listed by NicheNet v1; predicted
Ncoa3 (Nuclear receptor coactivator 3): listed by Yuzwa 2016
Ncor1 (Nuclear receptor corepressor 1): listed by Yuzwa 2016